Organism: Chloroflexus aggregans (strain MD-66 / DSM 9485)

Sub-pathway: D-glyceraldehyde 3-phosphate and glycerone phosphate from D-glucose
Step 3 of 4: ATP-dependent 6-phosphofructokinase, gene pfkA (Cagg_3643), UniProt B8GAA4, EC 2.7.1.11
  beta-D-fructose 6-phosphate + ATP = beta-D-fructose 1,6-bisphosphate + ADP + H(+) [RHEA:16109]
  Cofactors: Mg(2+)
  Location: Cytoplasm
  Function: Catalyzes the phosphorylation of D-fructose 6-phosphate to fructose 1,6-bisphosphate by ATP, the first committing step of glycolysis.
  Evidence for the pathway: by sequence model

Sub-pathway: pyruvate from D-glyceraldehyde 3-phosphate
Step 2 of 5: Phosphoglycerate kinase, gene pgk (Cagg_0642), UniProt B8G4H3, EC 2.7.2.3
  (2R)-3-phosphoglycerate + ATP = (2R)-3-phospho-glyceroyl phosphate + ADP [RHEA:14801]
  Location: Cytoplasm
  Evidence for the pathway: by sequence model
Step 3 of 5: 2,3-bisphosphoglycerate-independent phosphoglycerate mutase, gene gpmI (Cagg_1890), UniProt B8GBF7, EC 5.4.2.12
  (2R)-2-phosphoglycerate = (2R)-3-phosphoglycerate [RHEA:15901]
  Cofactors: Mn(2+)
  Evidence for the pathway: by sequence model
Step 4 of 5: Enolase, gene eno (Cagg_3739), UniProt B8GAX5, EC 4.2.1.11
  (2R)-2-phosphoglycerate = phosphoenolpyruvate + H2O [RHEA:10164]
  Cofactors: Mg(2+)
  Location: Cytoplasm. Secreted. Cell surface
  Evidence for the pathway: by sequence model

Pathway: glycolysis (carbohydrate degradation) in Chloroflexus aggregans (strain MD-66 / DSM 9485).
